Left side:
- a ganglioside GA2 [N-acetyl-β-D-galactosaminyl-(1→4)-β-D-galactosyl-(1→4)-β-D-glucosyl-(1↔1')-Cer]: CHEBI:90085; formula C24H40N2O18R2, charge 0; SMILES *C(=O)N[C@@H](CO[C@@H]1O[C@H](CO)[C@@H](O[C@@H]2O[C@H](CO)[C@H](O[C@@H]3O[C@H](CO)[C@H](O)[C@H](O)[C@H]3NC(C)=O)[C@H](O)[C@H]2O)[C@H](O)[C@H]1O)[C@@H](*)O
- UDP-alpha-D-galactose [UDP-α-D-galactose(2−)]: CHEBI:66914; formula C15H22N2O17P2, charge -2; SMILES O=c1ccn([C@@H]2O[C@H](COP(=O)([O-])OP(=O)([O-])O[C@H]3O[C@H](CO)[C@H](O)[C@H](O)[C@H]3O)[C@@H](O)[C@H]2O)c(=O)[nH]1
Right side:
- a ganglioside GA1 [β-D-galactosyl-(1→3)-N-acetyl-β-D-galactosaminyl-(1→4)-β-D-galactosyl-(1→4)-β-D-glucosyl-(1↔1')-Cer]: CHEBI:88069; formula C30H50N2O23R2, charge 0; SMILES *C(=O)N[C@@H](CO[C@@H]1O[C@H](CO)[C@@H](O[C@@H]2O[C@H](CO)[C@H](O[C@@H]3O[C@H](CO)[C@H](O)[C@H](O[C@@H]4O[C@H](CO)[C@H](O)[C@H](O)[C@H]4O)[C@H]3NC(C)=O)[C@H](O)[C@H]2O)[C@H](O)[C@H]1O)[C@@H](*)O
- UDP [UDP(3−)]: CHEBI:58223; formula C9H11N2O12P2, charge -3; SMILES O=c1ccn([C@@H]2O[C@H](COP(=O)([O-])OP(=O)([O-])[O-])[C@@H](O)[C@H]2O)c(=O)[nH]1
- H(+) [hydron]: CHEBI:15378; formula H, charge 1; SMILES [H+]
Reaction SMILES (left to right): *C(=O)N[C@@H](CO[C@@H]1O[C@H](CO)[C@@H](O[C@@H]2O[C@H](CO)[C@H](O[C@@H]3O[C@H](CO)[C@H](O)[C@H](O)[C@H]3NC(C)=O)[C@H](O)[C@H]2O)[C@H](O)[C@H]1O)[C@@H](*)O.O=C1C=CN([C@@H]2O[C@H](COP(=O)([O-])OP(=O)([O-])O[C@H]3O[C@H](CO)[C@H](O)[C@H](O)[C@H]3O)[C@@H](O)[C@H]2O)C(=O)N1>>*C(=O)N[C@@H](CO[C@@H]1O[C@H](CO)[C@@H](O[C@@H]2O[C@H](CO)[C@H](O[C@@H]3O[C@H](CO)[C@H](O)[C@H](O[C@@H]4O[C@H](CO)[C@H](O)[C@H](O)[C@H]4O)[C@H]3NC(C)=O)[C@H](O)[C@H]2O)[C@H](O)[C@H]1O)[C@@H](*)O.O=C1C=CN([C@@H]2O[C@H](COP(=O)([O-])OP(=O)([O-])[O-])[C@@H](O)[C@H]2O)C(=O)N1.[H+]
Status: approved, chemically balanced.

Literature: PMID:9582303

These participants make up RHEA:78695: a ganglioside GA2 + UDP-alpha-D-galactose = a ganglioside GA1 + UDP + H(+)
General form of 1 reaction(s):
- a ganglioside GA2 (d18:1(4E)) + UDP-alpha-D-galactose = a ganglioside GA1 (d18:1(4E)) + UDP + H(+) (RHEA:41960)
